The proteome of the apicoplast

Organism: Plasmodium falciparum 3D7
Source: Malaria Parasite Metabolic Pathways (MPMP)

Roles in the map and the genes that fill them:
- PF3D7_0103600: ATP-dependent DNA/RNA helicase psh1
- PF3D7_1223300: DNA gyrase subunit A
- PF3D7_1239500
- PF3D7_1313400
- PF3D7_1405400: DNA mismatch repair protein, putative
- PF3D7_0204600
- PF3D7_1106300
- PF3D7_0508800
- PF3D7_1304100: DNA ligase I
- PF3D7_1411400: plastid replication-repair enzyme
- PF3D7_0112000
- PF3D7_0504400: ATP-dependent helicase, putative
- PF3D7_1307600: DNA-directed RNA polymerase subunit alpha, putative
- PF3D7_0203900: 5'-3' exonuclease, putative
- PF3D7_1472700: DNA-directed RNA polymerase, alpha subunit, putative
- PF3D7_1332600: DNA-(apurinic or apyrimidinic site) lyase 1
- PF3D7_0319200: ccr4 domain-containing protein 4, putative
- PF3D7_0408900: tRNA N6-adenosine threonylcarbamoyltransferase
- PF3D7_0707800
- PF3D7_0727500
- PF3D7_1244000: glucose inhibited division protein a homologue, putative
- PF3D7_1244400
- PF3D7_0914300: met-10+ like protein, putative
- PF3D7_1018000: tRNA pseudouridine synthase, putative
- PF3D7_1221700: FbpA domain protein, putative
- PF3D7_0405400: pre-mRNA-processing-splicing factor 8, putative
- PF3D7_0627700: transportin
- PF3D7_0723700
- PF3D7_0516300
- PF3D7_1350700: N6-adenine-specific methylase, putative
- PF3D7_0518100
- PF3D7_0811900: RNA-binding protein, putative
- PF3D7_1120500: tRNA nucleotidyltransferase, putative
- PF3D7_0504200: ATP-dependent RNA helicase ddx27, putative
- PF3D7_0218300
- PF3D7_0219500: pseudouridine synthase, putative
- PF3D7_1242200: queuine tRNA-ribosyltransferase, putative
- PF3D7_0817100: tRNA modification GTPase, putative
- PF3D7_1236700: S-adenosyl-methyltransferase, putative
- PF3D7_0918800: dihydrouridine synthase, putative
- PF3D7_1207500: RNA-binding protein, putative
- PF3D7_0407200
- PF3D7_0914000: pseudouridylate synthase, putative
- PF3D7_1133800: RNA (uracil-5-)methyltransferase, putative
- PF3D7_0920200: CS domain protein, putative
- PF3D7_0208600
- PF3D7_0410700
- PF3D7_0414700: GTP-binding protein, putative
- PF3D7_0509600
- PF3D7_0514300: aspartate--tRNA ligase, putative
- PF3D7_0602400: elongation factor G
- PF3D7_0827500: ribosomal protein l21, apicoplast, putative
- PF3D7_0828200
- PF3D7_0911700: GTP-binding protein, putative
- PF3D7_0913900: arginine--tRNA ligase, putative
- PF3D7_0934000: histidine--tRNA ligase, putative
- PF3D7_0311200
- PF3D7_1032000: ribosome maturation factor RimM, putative
- PF3D7_1217300: GTP-binding protein ENGA
- PF3D7_1225100
- PF3D7_1232000: phenylalanine--tRNA ligase
- PF3D7_1413400: 30S ribosomal protein S9, putative
- PF3D7_0305000: elongation factor Ts
- PF3D7_0516600: translation initiation factor IF-2 sporozoite surface antigen MB2
- PF3D7_0524600: 50S ribosomal protein L12, apicoplast, putative
- PF3D7_0704900: peptide chain release factor 2
- PF3D7_1411600: GTP-binding protein protein obg1
- PF3D7_1428600: peptide chain release factor 1
- PF3D7_1429100: ribosomal protein l15, apicoplast, putative
- PF3D7_1416800: lysine--tRNA ligase, putative
- PF3D7_0907900: peptide deformylase
- PF3D7_1005000: methionine--tRNA ligase, putative
- PF3D7_1313200: methionyl-tRNA formyltransferase, putative
- PF3D7_0925300: proline--tRNA ligase, putative
- PF3D7_1367700: alanine--tRNA ligase
- PF3D7_0918200
- PF3D7_1420400: glycine--tRNA ligase
- PF3D7_1117500: tyrosine--tRNA ligase
- PF3D7_1216000: serine--tRNA ligase, putative
- PF3D7_1126000: threonine--tRNA ligase
- PF3D7_1251700: tryptophanyl-tRNA synthetase, putative tryptophan--tRNA ligase, putative
- PF3D7_1015200: cysteine--tRNA ligase, putative
- PF3D7_1460900: ribosomal protein S10, apicoplast, putative
- PF3D7_1106100: ribosomal protein s15, apicoplast, putative
- PF3D7_0932600
- PF3D7_1003200: ribosome-binding factor A, putative
- PF3D7_1249900: ribosomal RNA small subunit methyltransferase a2, putative
- PF3D7_0409700: peptide chain release factor 2, putative
- PF3D7_1208000: ribosomal protein L29, apicoplast, putative
- PF3D7_1034200: ribosomal protein l27, putative
- PF3D7_0810100
- PF3D7_0310000
- PF3D7_0522500: 50S ribosomal protein L17, apicoplast, putative
- PF3D7_0413800
- PF3D7_1210000: 50S ribosomal protein L1, apicoplast, putative
- PF3D7_0907800
- PF3D7_0613400: 50s ribosomal protein l18, apicoplast, putative
- PF3D7_1467400: 50S ribosomal protein L22, apicoplast, putative
- PF3D7_1137500: ribosomal protein s14, apicoplast, putative
- PF3D7_1357200: glutamate--tRNA ligase
- PF3D7_1469000
- PF3D7_1034600: translation initiation factor IF-3, putative
- PF3D7_0711000: AAA family ATPase, CDC48 subfamily
- PF3D7_1144700: apicoplast import protein Tic20, putative
- PF3D7_1234600: protein TOC75, putative
- PF3D7_1358300
- PF3D7_1406400: pentatricopeptide repeat domain-containing protein 1
- PF3D7_0812220: GTP-binding protein YihA3
- PF3D7_0815700: apicoplast ubiquitin-like protein aubl
- PF3D7_0816600: chaperone protein ClpB1
- PF3D7_1440200: stromal-processing peptidase, putative
- PF3D7_1308800: tyrosine recombinase
- PF3D7_1232100: 60 kDa chaperonin
- PF3D7_1446200: M17 leucyl aminopeptidase
- PF3D7_1333000: 20 kDa chaperonin
- PF3D7_1443900: heat shock protein 90, putative
- PF3D7_1333200: ubiquitin-activating enzyme
- PF3D7_1406600: ATP-dependent Clp protease regulatory subunit Clpc, putative
- PF3D7_1338900: serine/threonine protein kinase, putative
- PF3D7_0913500: apicoplast-minus ipp-rescued 4
- PF3D7_0912400: alkaline phosphatase, putative
- PF3D7_1009600
- PF3D7_0507200: subtilisin-like protease 3
- PF3D7_0307400
- PF3D7_1436800: ATP-dependent Clp protease proteolytic subunit
- PF3D7_0409400: chaperone protein dnaj; heat shock protein 40
- PF3D7_0529300: apicoplast TIC22 protein
- PF3D7_1452300: DER1-like protein
- PF3D7_0314300: DER1-like protein
- PF3D7_1360800: falcilysin
- PF3D7_1345500
- PF3D7_0316900: E3 ubiquitin-protein ligase, putative
- PF3D7_0312100: E3 ubiquitin-protein ligase, putative
- PF3D7_1337200: 1-deoxy-D-xylulose 5-phosphate synthase
- PF3D7_0916500: ubiquitin fusion degradation protein 1
- PF3D7_1320100: ATP-dependent Clp protease adaptor protein ClpS, putative
- PF3D7_0416100: glutamyl-tRNA(Gln) amidotransferase subunit A
- PF3D7_0628800: glutamyl-tRNA(Gln) amidotransferase subunit B, putative
- PF3D7_0804400: methionine aminopeptidase 1c, putative
- PF3D7_1430700: NADP-specific glutamate dehydrogenase
- PF3D7_1364600: aldehyde reductase, putative
- PF3D7_1409100: aldo-keto reductase, putative
- PF3D7_1037100: pyruvate kinase 2, pyrkii
- PF3D7_1124500: pyruvate dehydrogenase E1 component subunit alpha
- PF3D7_0604700: glyoxalase I-like protein gilp
- PF3D7_1205700: targeted glyoxalase II
- PF3D7_1446400: pyruvate dehydrogenase E1 component subunit beta
- PF3D7_1114800: glycerol-3-phosphate dehydrogenase, putative
- PF3D7_0208500
- PF3D7_0503100: 4-diphosphocytidyl-2-C-methyl-D-erythritol kinase, putative
- PF3D7_0420200: holo-[acyl-carrier-protein] synthase, putative
- PF3D7_1207600: tRNA dimethylallyltransferase, putative
- PF3D7_0209300
- PF3D7_1358000: patatin-like phospholipase, putative
- PF3D7_1022800: 4-hydroxy-3-methylbut-2-en-1-yl diphosphate synthase (ferredoxin), putative
- PF3D7_0106900
- PF3D7_0316300: inorganic pyrophosphatase
- PF3D7_0104400
- PF3D7_0919600: dolichyl-diphosphooligosaccharide--protein glycosyltransferase subunit wbp1, putative
- PF3D7_0622200: tRNA-2-methylthio-n(6)-dimethylallyladenosine synthase
- PF3D7_0508200: longevity-assurance (LAG1) protein, putative
- PF3D7_0311600
- PF3D7_1455900: polyprenol reductase
- PF3D7_0109850: phosphatidate cytidylyltransferase, putative
- PF3D7_1119000: acyl-CoA-binding protein, putative
- PF3D7_0615100: enoyl-acyl carrier reductase
- PF3D7_1469600: acetyl-coa carboxylase
- PF3D7_0211400: beta-ketoacyl-ACP synthase III oxoacyl-ACP synthase FABH
- PF3D7_1312000: malonyl CoA-acyl carrier protein transacylase precursor
- PF3D7_0626300: 3-oxoacyl-acyl-carrier protein synthase I/II
- PF3D7_0922900: 3-oxoacyl-[acyl-carrier-protein] reductase
- PF3D7_1323000: beta-hydroxyacyl-ACP dehydratase
- PF3D7_1318200: glycerol-3-phosphate 1-O-acyltransferase, putative
- PF3D7_1467300: 1-deoxy-D-xylulose 5-phosphate reductoisomerase
- PF3D7_0904700: bacterial histone-like protein
- PF3D7_0111500: UMP-CMP kinase, putative
- PF3D7_1437200: ribonucleoside-diphosphate reductase large subunit, putative
- PF3D7_0522700: iron-sulfur cluster assembly protein SUFA
- PF3D7_1413500
- PF3D7_0716600
- PF3D7_1103400: sulfur cluster assembly protein SufD
- PF3D7_0910800: cytosolic Fe-S cluster assembly factor NBP35, putative
- PF3D7_1443700: dephospho-CoA kinase
- PF3D7_0731600: acyl-CoA synthetase
- PF3D7_1372400: acyl-CoA synthetase
- PF3D7_0206100: cysteine desulfuration protein SufE
- PF3D7_1440300: delta-aminolevulinic acid dehydratase porphobilinogen synthase, HemB
- PF3D7_1209600: porphobilinogen deaminase
- PF3D7_0607300: uroporphyrinogen III decarboxylase
- PF3D7_0921400: NifU-like scaffold protein
- PF3D7_1020800: dihydrolipoamide acyltransferase component E2
- PF3D7_1419800: glutathione reductase
- PF3D7_0729200: 1-cys peroxiredoxin
- PF3D7_1419200: thioredoxin-like protein, putative
- PF3D7_0529100
- PF3D7_0623500: superoxide dismutase [Fe]
- PF3D7_0815900: dihydrolipoyl dehydrogenase, apicoplast
- PF3D7_1318100: ferredoxin, putative
- PF3D7_1212000: glutathione peroxidase-like thioredoxin peroxidase
- PF3D7_1344600: lipoyl synthase
- PF3D7_0923600
- PF3D7_0823600: lipoate-protein ligase B, FTO
- PF3D7_0623200: ferredoxin--NADP reductase
- PF3D7_1453300: yos1-like protein, putative
- PF3D7_0422100
- PF3D7_1329700: apicoplast calcium binding protein 1
- PF3D7_1212100: peripheral plastid protein 1, putative
- PF3D7_0108700: secreted ookinete protein, putative
- PF3D7_0715400: secreted ookinete protein, putative
- PF3D7_0813700: ABC transporter F family member 1, putative, ABCF1
- PF3D7_0302600: ABC transporter B family member 4, putative, ABCB4
- PF3D7_1145500
- PF3D7_1209900: ABC transporter B family member 7, putative, ABCB7
- PF3D7_0530200: phosphoenolpyruvate/phosphate translocator, PPT
- PF3D7_0508300
- PF3D7_1135000: PQ-loop repeat-containing protein
- PF3D7_1340800
- PF3D7_0926400: monocarboxylate transporter, putative
- PF3D7_1458100: protein PET117, putative

Category: Physiology > Apicoplast functions
